Protein pupylation in Corynebacterium efficiens (strain DSM 44549 / YS-314 / AJ 12310 / JCM 11189 / NBRC 100395)

Class: Protein modification

Member: Pup--protein ligase, gene pafA (CE1623), UniProt Q8FTE6, EC 6.3.1.19
  ATP + [prokaryotic ubiquitin-like protein]-L-glutamate + [protein]-L-lysine = ADP + phosphate + N(6)-([prokaryotic ubiquitin-like protein]-gamma-L-glutamyl)-[protein]-L-lysine.
  Evidence for the pathway: by sequence model
